Curated chemical-gene interactions, Comparative Toxicogenomics Database
Organism: Phalacrocorax auritus

The compound results in increased expression of mRNA:
- CYP1A4 (PMID 30133003)

The compound results in decreased expression of mRNA:
- THRSP (PMID 30133003)

Effects on cell and tissue processes:
- the compound results in increased positive regulation of cell death, in Embryo, Nonmammalian, Hepatocytes, Cells, Cultured (PMID 30133003)

Compound: tert-butylphenyl diphenyl phosphate (MeSH C046393)
